Isg15 (MGI:MGI:1855694)
Organism: Mus musculus
Type: Gene Ontology causal activity model

Annotated activities:
- Isg15 acts causally upstream of or within ISG15-protein conjugation [PMID 16139798]
- Isg15 acts causally upstream of or within modification-dependent protein catabolic process [PMID 15485925]
- Isg15 acts causally upstream of or within response to bacterium [PMID 23012479]
- Isg15 has protein binding; input Ube2l6 [PMID 15485925]
- Isg15 has protein tag activity [PMID 16139798]